Cyp27b1, cytochrome P450, family 27, subfamily b, polypeptide 1 (Rattus norvegicus)

Lipid-related gene in the LIPID MAPS Proteome Database (LMP012868). Gene ID 114700. UniProt O35132.

Synonyms: Cyp40;
Map Location: chromosome:7
EC Number: 1.14.13.13
Summary: cytochrome P450 enzyme that plays a role in vitamin D metabolism [RGD, Feb 2006]
Catalytic Activity: Calcidiol + NADPH + O(2) = calcitriol + NADP(+) + H(2)O.
Cofactor: Name=heme; Xref=ChEBI:CHEBI:30413; Evidence= ;
Function: Catalyzes the conversion of 25-hydroxyvitamin D3 (25(OH)D) to 1-alpha,25-dihydroxyvitamin D3 (1,25(OH)2D) plays an important role in normal bone growth, calcium metabolism, and tissue differentiation.
Pathway: Hormone biosynthesis; cholecalciferol biosynthesis.
Similarity: Belongs to the cytochrome P450 family
Subcellular Location: Mitochondrion membrane.
Tissue Specificity: Kidney.
KEGG pathways: Cholecalciferol biosynthesis; Metabolic pathways; Steroid biosynthesis; Tuberculosis
BioCyc pathways: 1,25-dihydroxyvitamin D3 biosynthesis
GO function: calcidiol 1-monooxygenase activity (IDA); heme binding (IEA); iron ion binding (IEA)
GO process: aging (IDA); calcitriol biosynthetic process from calciol (IDA); lactation (IEP); response to calcium ion (IEP); response to cAMP (IDA); response to copper ion (IDA); response to drug (IDA); response to insulin (IDA); response to peptide hormone (IEP); response to prostaglandin E (IDA); response to vitamin D (IDA); vitamin D catabolic process (IDA); vitamin D metabolic process (IDA)
GO component: membrane (IEA); mitochondrion (IDA)
Domains: Cytochrome P450; Cytochrome P450, E-class, group I; Cytochrome P450, conserved site